Reaction: D-Fructose 6-phosphate + Polyphosphate <-> D-Fructose 1,6-bisphosphate + Polyphosphate (SABIO-RK)

Spirochaeta thermophila: diphosphate---fructose-6-phosphate 1-phosphotransferase (EC 2.7.1.90), pfp (Q9EZ02). Source: Phosphofructokinase activities within the order spirochaetales and the characterisation of the pyrophosphate-dependent phosphofructokinase from spirochaeta thermophila (PMID 10591850).
  - D-Fructose 6-phosphate + Polyphosphate => Polyphosphate + D-Fructose 1,6-bisphosphate; cofactor Mg2+; rate law Michaelis-Menten; pH 6, 50 °C; concentration(D-Fructose 6-phosphate) 0.005 M, Vmax 0.002967 katal g^-1, Km(Polyphosphate) 0.00043 M, concentration(Polyphosphate) 0 to 0.001 M, concentration(Mg2+) 0.0035 M
Thermotoga maritima: diphosphate---fructose-6-phosphate 1-phosphotransferase (EC 2.7.1.90). Source: Thermotoga maritima phosphofructokinases: expression and characterization of two unique enzymes (PMID 11133978).
  - D-Fructose 6-phosphate + Polyphosphate => Polyphosphate + D-Fructose 1,6-bisphosphate; recombinant; pH 5.8, 50 °C; concentration(Polyphosphate) 0.001 M, Vmax 0.005317 katal g^-1, Vmax/Km(D-Fructose 6-phosphate) 1400 katal M^-1 g^-1, Km(D-Fructose 6-phosphate) 3.8e-06 M, concentration(D-Fructose 6-phosphate) 0.003 M